Operon: cusCFBA
Species: Escherichia coli K-12 MG1655
Database: RegulonDB 14.5
Location: 595600-601857, forward strand
Promoter sequences: the transcription start is the capital letter

Genes in order:
1. cusC (b0572): copper/silver export system outer membrane channel
2. cusF (b0573): copper/silver export system periplasmic binding protein
3. cusB (b0574): copper/silver export system membrane fusion protein
4. cusA (b0575): copper/silver export system RND permease

Transcription units:
- cusC, cusF, cusB, cusA, from promoter cusCp (sigma70), start -27 from cusC, sequence tgacaattttgtcatttttctgtcaccggaaaatcagagcctggcgagtaaagttggcggCataaaatcaccagaaattat; activated by PhoB-phosphorylated, HprR-P, CusR-phosphorylated. Strong evidence, PMID 11283292, 31540875, 15686558, 31586033.
